# NTHL1
Type: protein
Organism: Homo sapiens
Identifier: P78549
Protein name: Endonuclease III-like protein 1

Curated causal relations that act on it:
- CDK1 (Cyclin-dependent kinase 1) up-regulates the activity of NTHL1 by phosphorylation.
  Evidence (PMID 27203178; Homo sapiens): The main cell cycle kinase Cdk1 directly phosphorylates and activates the trehalase Nth1 to trigger the flux of storage carbohydrates into central carbon metabolism.
- TRIM26 (Tripartite motif-containing protein 26) destabilizes NTHL1 by ubiquitination.
  Evidence (PMID 29610152; Homo sapiens): We also demonstrated that TRIM26 directly polyubiquitylates NTH1 in cells and that TRIM26 targets newly synthesized NTH1 protein for ubiquitylation dependent degradation.